Organism: Pseudomonas putida (strain GB-1)

Sub-pathway: S-adenosyl-L-methionine from L-methionine
Step 1 of 1: S-adenosylmethionine synthase, gene metK (PputGB1_5016), UniProt B0KLZ1, EC 2.5.1.6
  L-methionine + ATP + H2O = S-adenosyl-L-methionine + phosphate + diphosphate [RHEA:21080]
  Cofactors: Mg(2+), K(+)
  Location: Cytoplasm
  Evidence for the pathway: by sequence model

Pathway: S-adenosyl-L-methionine biosynthesis (amino-acid biosynthesis) in Pseudomonas putida (strain GB-1).
